UPF core mRNA surveillance complex, UPF3A variant
Organism: Homo sapiens
Complex Portal accession: CPX-26697
Also called: UPF1-UPF2-UPF3 complex; RENT1-RENT2-RENT3A complex; Core NMD effector complex; UPF complex
Assembly: Heterotrimer

Core effector and catalytic module in nonsense-mediated decay (NMD), an mRNA surveillance pathway that recognizes and degrades transcripts harboring premature termination codons (PTCs). Interaction with the exon-junction complex (EJC) enhances the efficiency of PTC recognition by coupling translation termination to UPF1 activation. This activation promotes the recruitment of mRNA decay factors that mediate deadenylation, decapping, and exonucleolytic degradation of aberrant transcripts. UPF3 paralogs, UPF3A/UPF3B act in a cross-regulatory feedback circuit, buffering NMD in response to environmental and genetic perturbations. UPF3A and UPF3B (Q9BZI7) competitively bind UPF2; UPF3B, activates NMD while UPF3A is generally a less potent activator of NMD, except in cells lacking UPF3B. This mechanism extends to cell type-specific control of NMD by being differentially engaged in the complex across cell types.

Properties: UPF1’s enzymatic core supports nonsense-mediated mRNA decay (NMD) through accessory domains that modulate helicase activity and mediate protein interactions. The N-terminal cysteine-histidine (CH) domain recruits decapping factors and represses helicase activity by docking onto the RecA2 domain, thereby locking UPF1 in a closed conformation. Binding of UPF2 displaces the CH domain from RecA2, triggering a conformational switch that activates UPF1: UPF2 relieves autoinhibition by binding the CH domain through a bipartite alpha-helix/beta-hairpin interface, activating UPF1’s ATPase and promoting its phosphorylation, likely via SMG1 (Q96Q15) interaction. UPF3A binds to UPF2's N-terminal and connects the UPF2-UPF1 complex to the EJC.

Gene Ontology: negative regulation of nuclear-transcribed mRNA catabolic process, nonsense-mediated decay (GO:2000623); nonsense-mediated decay complex (GO:0170010); RNA helicase activity (GO:0003724); mRNA binding (GO:0003729); RNA surveillance (GO:0071025)

Components:
UPF1 (Regulator of nonsense transcripts 1, UniProt Q92900), 1 copy
UPF3A (Regulator of nonsense transcripts 3A, UniProt Q9H1J1), 1 copy
UPF2 (Regulator of nonsense transcripts 2, UniProt Q9HAU5), 1 copy

EC: 3.6.4.13, 3.6.4.12
Rhea reactions: RHEA:13065
PDB structures: 7QG6, 2WJV
Evidence: biological system reconstruction evidence based on inference from background scientific knowledge used in manual assertion (ECO:0005547)
References: PMID 31131562, PMID 19859661, PMID 35640974, PMID 19503078, PMID 27040500, PMID 35451084